Possible Homo sapiens genes, matched automatically to the figure's text: FBXO8, SARDH, SRL, NR1I2, SAT1

Caption: Sketch of the design pathway that includes scaffold hopping •, pruning of molecular moieties •, and interchange of bio‐isosteres •.
Paper: Structure‐Activity‐Relationship‐Aided Design and Synthesis of xCT Antiporter Inhibitors. Davide Cirillo, et al. ChemMedChem. 2021 Sep 6;16(17):2650-2668. PMC8518981, F2
Pathway figure: Structure‐Activity‐Relationship‐Aided Design and Synthesis of xCT Antiporter Inhibitors
